Organism: Homo sapiens
Source: CollecTRI2
Regulator class: candidate transcription cofactor
Content: signed links from curated resources and from text mining of abstracts (ExTRI2); counts in brackets are statements of an increase or a decrease

Activated targets (196):
- ESRRA: ExTRI2; PMID 21518958
- CREB1: ExTRI2; PMID 11375992
- SIRT1: ExTRI2; PMID 25557355
- PMAIP1: ExTRI2; PMID 21552010
- EGFR (epidermal growth factor receptor): ExTRI2 (4 up, 1 down); PMID 8622882, 12067982, 12748850, 11819786, 10920888, 1459205, 1303308
- OGA: ExTRI2 (2 up, 0 down); PMID 24586816
- CTNNB1: ExTRI2; PMID 19906679, 9671767
- SOD2: ExTRI2 (2 up, 0 down); PMID 32648669, 8208546
- MTDH: ExTRI2; PMID 17704808
- KCNJ9: ExTRI2; PMID 23536889
- PIK3CG: ExTRI2 (2 up, 0 down); PMID 11136978, 15210703
- ITGAM (integrin subunit alpha M): ExTRI2; PMID 11567984
- NOS2: ExTRI2; PMID 11641777
- DUSP9: ExTRI2; PMID 33163285
- ADAMTSL2: ExTRI2; PMID 17509843
- ABCB1 (ATP binding cassette subfamily B member 1): ExTRI2 (2 up, 1 down); PMID 32392918, 32395078, 1346476, 8098015, 7910219, 11279018
- PRDX2: ExTRI2; PMID 26500057
- PRKCA: ExTRI2 (2 up, 0 down); PMID 8504416, 2288879
- BECN1: ExTRI2; PMID 21552010
- KLF6: ExTRI2; PMID 25212220
- FAP (fibroblast activation protein alpha): ExTRI2 (2 up, 0 down); PMID 7942278
- GJA1 (gap junction protein alpha 1): ExTRI2 (2 up, 0 down); PMID 23505521, 12644583, 8780888
- IL3: ExTRI2; PMID 11019782
- PIK3R1: ExTRI2 (4 up, 0 down); PMID 9892008, 19723872, 11005242, 10570313
- HMGA2: ExTRI2; PMID 12730683
- S100A9: ExTRI2; PMID 18922970
- CXCL8: ExTRI2 (2 up, 0 down); PMID 20971740
- SNAI2: ExTRI2; PMID 17786313
- MAPK8: ExTRI2 (4 up, 0 down); PMID 7992057, 16288745, 19783847, 10803462
- FASN: ExTRI2 (3 up, 0 down); PMID 12213216, 8877105, 12531699
- CFL1: ExTRI2; PMID 16424196
- ATG5: ExTRI2 (4 up, 0 down); PMID 19783847, 22241963
- FTH1: ExTRI2; PMID 11012093
- PTPRC (protein tyrosine phosphatase receptor type C): ExTRI2; PMID 2462158
- SLC2A4: ExTRI2; PMID 8866574
- NES: ExTRI2; PMID 18021740
- EPHB1: ExTRI2 (2 up, 0 down); PMID 16112686, 1382473, 9351826
- RAF1: ExTRI2 (10 up, 0 down); PMID 8876196, 10634645, 12134066, 1819489, 9652745, 1372995, 7692235, 19878719 and 5 more
- MAPK1 (mitogen-activated protein kinase 1): ExTRI2 (32 up, 1 down); PMID 1608472, 31938097, 24357720, 8223435, 9432981, 9180263, 8570170, 8649357 and 17 more
- CHRNA7: ExTRI2; PMID 35760529
- DKK1: ExTRI2; PMID 34765293
- DUSP1: ExTRI2; PMID 23341935
- CYP21A2: ExTRI2; PMID 17697114
- PLD1: ExTRI2 (2 up, 0 down); PMID 15668389, 22105357
- RIT2: ExTRI2; PMID 11877426
- ERN1: ExTRI2 (3 up, 0 down); PMID 35975910, 35212861, 28847931
- CSE1L: ExTRI2; PMID 23806821
- SLC2A1: ExTRI2 (9 up, 0 down); PMID 7559581, 8063767, 11120745, 8779974, 17079462
- EGR1: ExTRI2 (8 up, 4 down); PMID 16456537, 7890805, 7845671, 7807022, 24695083, 15077182
- NOX1: ExTRI2 (5 up, 0 down); PMID 20700043, 20473523
- FOXM1: ExTRI2; PMID 26500057, 20023695
- HMOX1: ExTRI2 (7 up, 0 down); PMID 21808062, 23598404
- PRRT2: ExTRI2; PMID 2845854, 7843251
- MMP9: ExTRI2 (16 up, 2 down); PMID 16721810, 20220057, 9150367, 16331612, 10629074, 21567393, 15389805, 17121913 and 3 more
- BNIP3 (BCL2 interacting protein 3): ExTRI2 (4 up, 0 down); PMID 21868531, 22241963, 24211581
- S100A8: ExTRI2; PMID 18922970
- RALGDS: ExTRI2; PMID 19117997, 7809086
- MMP13: ExTRI2 (7 up, 0 down); PMID 16331612, 21211511, 20043086
- PNMT: ExTRI2 (2 up, 0 down); PMID 37902037, 37776188
- CAST: ExTRI2; PMID 11779201
- TXN: ExTRI2; PMID 16914115
- ZHX2: ExTRI2 (4 up, 0 down); PMID 16612794, 24309939, 17487507, 19117997, 10559881, 11283610
- PIN1: ExTRI2; PMID 12101225
- TP53: ExTRI2 (4 up, 1 down); PMID 19060923, 24309939, 16039870, 8183546, 15314658, 12748288
- MAPK14: ExTRI2; PMID 11042196
- BDNF: ExTRI2; PMID 35760529
- AKT1S1: ExTRI2 (2 up, 0 down); PMID 21886838
- CDH5: ExTRI2; PMID 24211779
- ITGB2: ExTRI2; PMID 9834054
- SDC1: ExTRI2; PMID 9528830, 9207867, 8695359
- ERCC1: ExTRI2 (4 up, 0 down); PMID 15256455
- CDC42: ExTRI2; PMID 21189290
- CCL7 (C-C motif chemokine ligand 7): ExTRI2; PMID 7594502
- SLC2A3: ExTRI2; PMID 8779974
- HJURP: ExTRI2; PMID 28356341
- RPS6KB1 (ribosomal protein S6 kinase B1): ExTRI2; PMID 8090223
- KRAS: ExTRI2; PMID 18560355, 9373177
- CDKN1A: ExTRI2 (8 up, 1 down); PMID 2480518, 10702805, 35697074, 3285012, 24309939, 9797142, 25557355, 225570 and 5 more
- MMP14: ExTRI2 (2 up, 0 down); PMID 18579583, 17927918
- NRAS: ExTRI2 (3 up, 0 down); PMID 9373177, 36711820, 37031342
- CHAT: ExTRI2; PMID 9602089
- KLF5: ExTRI2 (5 up, 0 down); PMID 15077182, 16102754
- MAPK7: ExTRI2; PMID 9461566
- CCND1: ExTRI2 (15 up, 2 down); PMID 7559524, 10201372, 19182994, 31938097, 18367547, 16102754, 12140765, 24558516 and 7 more
- HSPG2: ExTRI2; PMID 7802640
- COX5B: ExTRI2; PMID 22917272
- ITGAL: ExTRI2 (2 up, 1 down); PMID 11598192, 1653411, 10688643
- SLC9A1: ExTRI2 (4 up, 0 down); PMID 2169700, 2854946, 2545686, 3038697
- SPP1: ExTRI2 (5 up, 0 down); PMID 7799957, 2722855, 8425206, 12730683, 7586803
- PCYT1A: ExTRI2 (3 up, 0 down); PMID 12584202
- RAP1A (RAP1A, member of RAS oncogene family): ExTRI2; PMID 16182283
- TGFA: ExTRI2 (3 up, 1 down); PMID 3063955, 8043512, 2568949, 21584566
- PIK3CD: ExTRI2; PMID 28515318
- PECAM1: ExTRI2; PMID 34765293
- COX8A (cytochrome c oxidase subunit 8A): ExTRI2; PMID 22917272
- TGM2: ExTRI2; PMID 7585519
- GLRX: ExTRI2; PMID 19968960
- VEGFA: ExTRI2 (12 up, 2 down); PMID 12766907, 12067982, 8968091, 24960080, 21886838, 10733912, 10077162, 7553632 and 4 more
- YWHAZ: ExTRI2; PMID 20082218
- NRG1: ExTRI2; PMID 8707884
- MDK: ExTRI2; PMID 23630290
- CD5: ExTRI2 (3 up, 0 down); PMID 9038709
- RGL3: ExTRI2; PMID 11313946
- HPGDS: ExTRI2; PMID 1712678
- EPHB4: ExTRI2; PMID 8152808
- EPB42: ExTRI2; PMID 8649357
- PCYT1B: ExTRI2; PMID 12584202
- PIK3CA: ExTRI2 (2 up, 1 down); PMID 28515318, 29211993
- ODC1: ExTRI2 (7 up, 1 down); PMID 11180396, 8707896, 9661886, 7525612, 11384838, 8344985, 16024603, 11235918 and 2 more
- PNCK: ExTRI2; PMID 11034105
- UCP1: ExTRI2 (2 up, 1 down); PMID 20307629, 9618150, 8877105
- CAT: ExTRI2 (7 up, 0 down); PMID 8950978, 8473736, 7942278, 12565711
- PDK1: ExTRI2; PMID 19146951
- CD69: ExTRI2 (3 up, 0 down); PMID 7907294, 7730364
- GJA3: ExTRI2; PMID 23505521
- AXL: ExTRI2; PMID 21057535
- NOL3: ExTRI2; PMID 20392691
- BIRC2: ExTRI2; PMID 12833149
- ARC: ExTRI2 (3 up, 0 down); PMID 20392691
- EPHA2: ExTRI2; PMID 8152808
- PRKCD: ExTRI2; PMID 1618788
- PROM1: ExTRI2; PMID 18021740
- RAC1: ExTRI2 (4 up, 1 down); PMID 15460446, 19723872, 19008219, 12384416, 21281602
- CDX2: ExTRI2; PMID 18536715
- IGF1R: ExTRI2; PMID 24558516
- CHGA: ExTRI2; PMID 10197763
- FABP7: ExTRI2; PMID 12612091
- CEBPB: ExTRI2; PMID 33582555
- SERPINE1: ExTRI2 (5 up, 0 down); PMID 20630999, 18796547, 16457817
- EPOR: ExTRI2; PMID 9628849
- HSPA1B: ExTRI2; PMID 8844973
- RBBP7: ExTRI2 (2 up, 0 down); PMID 25885317
- BCL2: ExTRI2 (2 up, 0 down); PMID 8208546, 9230198
- CCNG1: ExTRI2; PMID 12730683
- DHFR (dihydrofolate reductase): ExTRI2; PMID 9330640
- MAGT1: ExTRI2; PMID 12833149
- RIN1: ExTRI2; PMID 22249975, 35981076, 19806790, 17390061, 7862125
- PTGS2 (prostaglandin-endoperoxide synthase 2): ExTRI2 (7 up, 2 down); PMID 15659835, 16757341, 11042196, 10969813, 16253239, 33300198, 12485854
- ARF6: ExTRI2 (3 up, 0 down); PMID 12509462, 20713492
- MCOLN1: ExTRI2 (2 up, 1 down); PMID 31526156, 34222845, 30787043
- DUSP6: ExTRI2 (3 up, 0 down); PMID 24978307, 15159408, 15095291
- MAP2K1: ExTRI2 (3 up, 0 down); PMID 7935430, 17215959, 17132229, 7935411
- STIP1: ExTRI2 (2 up, 0 down); PMID 27987076
- PAIP2 (poly(A) binding protein interacting protein 2): ExTRI2; PMID 21957478
- MERTK: ExTRI2; PMID 34743410
- SREBF1: ExTRI2 (2 up, 0 down); PMID 12531699, 12213216
- EI24: ExTRI2; PMID 8649819
- PLAU: ExTRI2 (4 up, 0 down); PMID 15653692, 18383343, 20043086
- FOSL1: ExTRI2 (2 up, 0 down); PMID 8622882, 16569692
- EIF4E: ExTRI2 (2 up, 0 down); PMID 26728896, 7829225
- MNDA: ExTRI2 (2 up, 0 down); PMID 12461788
- HLA-C: ExTRI2; PMID 19625607
- SLC22A13: ExTRI2; PMID 19282870
- TNF: ExTRI2; PMID 15616827
- EPO: ExTRI2; PMID 24695083
- FOS: ExTRI2 (26 up, 11 down); PMID 1905005, 1658621, 7917786, 9670019, 1321335, 7691239, 10326861, 8844973 and 17 more
- ITGB1: ExTRI2 (2 up, 1 down); PMID 21719512, 24426186
- CDK1: ExTRI2 (2 up, 0 down); PMID 16102754, 20023695
- YPEL3: ExTRI2; PMID 20388804
- MTOR: ExTRI2; PMID 25029414
- MMP2: ExTRI2 (15 up, 1 down); PMID 14500381, 10629074, 21524920, 11681709, 11451381, 23877152, 17927918, 17079470 and 3 more
- AKT1: ExTRI2 (7 up, 4 down); PMID 11593437, 16112686, 8107774, 12730683, 17210246, 28193718, 15210703, 23630290 and 5 more
- GIMAP5: ExTRI2; PMID 11238997
- JUN: ExTRI2 (3 up, 1 down); PMID 7691239, 8622882, 8260646, 17210697, 9537449
- FLT1: ExTRI2; PMID 12958205
- CIB1: ExTRI2; PMID 27941888
- IL2: ExTRI2 (7 up, 0 down); PMID 1425589, 1537820, 7720060, 7843251, 10233737, 7594502
- SPRY2: ExTRI2; PMID 18048363
- EPHB2: ExTRI2; PMID 22617030
- NPM1: ExTRI2; PMID 17308101
- GLI1: ExTRI2; PMID 34172934
- MYC: ExTRI2 (4 up, 1 down); PMID 7883784, 1713214, 24558516, 1899196, 2963209, 12353235
- UGT1A1: ExTRI2; PMID 1773790
- ABCA1: ExTRI2; PMID 23634230
- FYN: ExTRI2 (3 up, 0 down); PMID 21480388, 24976598
- GLUL: ExTRI2; PMID 17697114
- CYP1A1: ExTRI2 (2 up, 0 down); PMID 9210956
- RALA (RAS like proto-oncogene A): ExTRI2 (2 up, 1 down); PMID 23630290, 12509462, 17606711
- PLA2G4A: ExTRI2 (7 up, 0 down); PMID 11042196, 11368346, 9581546, 15540987
- MAPK3: ExTRI2 (4 up, 0 down); PMID 24357720, 9180263, 8090223
- ANXA2: ExTRI2; PMID 8389036
- MGAT5: ExTRI2 (5 up, 0 down); PMID 8350868, 10815761, 11261840
- CYP24A1: ExTRI2; PMID 28104492
- CDK8 (cyclin dependent kinase 8): ExTRI2; PMID 12730683
- PLAUR: ExTRI2 (2 up, 0 down); PMID 10772921, 11313929
- FUT7: ExTRI2 (6 up, 0 down); PMID 15262995
- CCNA2 (cyclin A2): ExTRI2; PMID 12730683
- GADD45A: ExTRI2; PMID 12748288
- IRF4: ExTRI2; PMID 28635957
- HSF1: ExTRI2 (2 up, 0 down); PMID 20630999
- CCNT1: ExTRI2; PMID 36337898
- PSCA: ExTRI2; PMID 16949054
- CCNB1: ExTRI2 (5 up, 0 down); PMID 12379461, 16102754
- KIT: ExTRI2; PMID 17683512
- PRKCG (protein kinase C gamma): ExTRI2; PMID 1773790
- S100A10: ExTRI2; PMID 8389036

Repressed targets (112):
- ABCB4 (ATP binding cassette subfamily B member 4): ExTRI2 (1 up, 2 down); PMID 32392918, 32395078, 16353156
- ACTA2 (actin alpha 2, smooth muscle): ExTRI2; PMID 9581546
- ADA (adenosine deaminase): ExTRI2; PMID 21607514
- AHR (aryl hydrocarbon receptor): ExTRI2; PMID 9210956
- ALB (albumin): ExTRI2; PMID 8114691
- ANGPT1 (angiopoietin 1): ExTRI2; PMID 12067982
- ATM (ATM serine/threonine kinase): ExTRI2; PMID 37182578
- AURKA (aurora kinase A): ExTRI2; PMID 11266445
- BCL2L11 (BCL2 like 11): ExTRI2; PMID 15766661
- BEX1 (brain expressed X-linked 1): ExTRI2; PMID 16959394
- BIRC5 (baculoviral IAP repeat containing 5): ExTRI2; PMID 15369798
- CAV1 (caveolin 1): ExTRI2 (1 up, 2 down); PMID 16832346, 10542274, 9195944
- CDK4 (cyclin dependent kinase 4): ExTRI2 (1 up, 1 down); PMID 16024603, 17767136
- CDKN1B (cyclin dependent kinase inhibitor 1B): ExTRI2 (0 up, 2 down); PMID 12958205, 9840934
- CDKN2A (cyclin dependent kinase inhibitor 2A): ExTRI2 (3 up, 4 down); PMID 21164364, 11062467, 20814243, 23993963, 17767136, 10661494
- CENPA (centromere protein A): ExTRI2; PMID 28356341
- CFTR (CF transmembrane conductance regulator): ExTRI2; PMID 37371529
- CHST11 (carbohydrate sulfotransferase 11): ExTRI2; PMID 22317973
- CLU (clusterin): ExTRI2 (0 up, 2 down); PMID 16568090
- CMAS (cytidine monophosphate N-acetylneuraminic acid synthetase): ExTRI2; PMID 15355339
- CSF2 (colony stimulating factor 2): ExTRI2 (1 up, 1 down); PMID 8726662, 2212010
- CSF3 (colony stimulating factor 3): ExTRI2 (1 up, 1 down); PMID 21524920, 2212010
- CSN2 (casein beta): ExTRI2 (2 up, 1 down); PMID 9419414
- CTSZ (cathepsin Z): ExTRI2; PMID 3289971
- DDR1 (discoidin domain receptor tyrosine kinase 1): ExTRI2; PMID 25155634
- EIF2AK2 (eukaryotic translation initiation factor 2 alpha kinase 2): ExTRI2; PMID 7531699
- FAS (Fas cell surface death receptor): ExTRI2 (2 up, 4 down); PMID 10202146, 11934900
- FGF23 (fibroblast growth factor 23): ExTRI2 (1 up, 1 down); PMID 24243633, 24006476, 36943390
- FLG (filaggrin): ExTRI2; PMID 1773799
- FN1 (fibronectin 1): ExTRI2 (1 up, 4 down); PMID 9181055, 9365540, 1657375, 22094331, 21597679
- FOXP3 (forkhead box P3): ExTRI2; PMID 18461565
- FTMT (ferritin mitochondrial): ExTRI2; PMID 8463262
- GAS1 (growth arrest specific 1): ExTRI2; PMID 1379061
- GPC3 (glypican 3): ExTRI2; PMID 3185547
- GPLD1 (glycosylphosphatidylinositol specific phospholipase D1): ExTRI2 (1 up, 2 down); PMID 17949898, 10775457, 10656691
- HSPB1 (heat shock protein family B (small) member 1): ExTRI2; PMID 9495281
- ID3 (inhibitor of DNA binding 3): ExTRI2; PMID 12167713
- IFNB1 (interferon beta 1): ExTRI2; PMID 28848563
- IGF1 (insulin like growth factor 1): ExTRI2 (0 up, 2 down); PMID 7850808
- IL1A (interleukin 1 alpha): ExTRI2; PMID 1756231
- IL1B (interleukin 1 beta): ExTRI2; PMID 2212010
- IL23A (interleukin 23 subunit alpha): ExTRI2; PMID 9563009
- IL33 (interleukin 33): ExTRI2; PMID 27155324
- INSR (insulin receptor): ExTRI2 (0 up, 2 down); PMID 7734771
- KLF4 (KLF transcription factor 4): ExTRI2; PMID 29973197
- KRT10 (keratin 10): ExTRI2; PMID 1773799
- LATS2 (large tumor suppressor kinase 2): ExTRI2 (0 up, 2 down); PMID 19855428
- LMNA (lamin A/C): ExTRI2; PMID 26354777
- LMNB1 (lamin B1): ExTRI2; PMID 26354777
- LOX (lysyl oxidase): ExTRI2 (1 up, 4 down); PMID 7691400, 12788924, 1697103, 10643973
- LPAR3 (lysophosphatidic acid receptor 3): ExTRI2; PMID 36088312
- MAP3K5 (mitogen-activated protein kinase kinase kinase 5): ExTRI2 (0 up, 3 down); PMID 15115616
- MIR203B (microRNA 203b): ExTRI2; PMID 26203562
- MIR27B (microRNA 27b): ExTRI2; PMID 26473412
- MMP3 (matrix metallopeptidase 3): ExTRI2 (2 up, 1 down); PMID 1319410, 7960227
- MST1 (macrophage stimulating 1): ExTRI2; PMID 27238285
- MUC1 (mucin 1, cell surface associated): ExTRI2 (0 up, 2 down); PMID 11410163
- MYL9 (myosin light chain 9): ExTRI2; PMID 17408635
- MYOD1 (myogenic differentiation 1): ExTRI2 (0 up, 4 down); PMID 2654809, 1714463
- NF1 (neurofibromin 1): ExTRI2 (3 up, 2 down); PMID 8668337, 8125955, 37503077
- NFIX (nuclear factor I X): ExTRI2; PMID 8125955
- NME2 (NME/NM23 nucleoside diphosphate kinase 2): ExTRI2; PMID 8217603
- NOS3 (nitric oxide synthase 3): ExTRI2 (2 up, 4 down); PMID 23548900, 12941159, 26853630, 15472121
- NPTX1 (neuronal pentraxin 1): ExTRI2; PMID 12167713
- NR1D1 (nuclear receptor subfamily 1 group D member 1): ExTRI2; PMID 8703128
- NR3C1 (nuclear receptor subfamily 3 group C member 1): ExTRI2 (0 up, 2 down); PMID 21153179
- OPCML (opioid binding protein/cell adhesion molecule like): ExTRI2; PMID 16384911
- PDLIM4 (PDZ and LIM domain 4): ExTRI2 (0 up, 4 down); PMID 9573374, 7824279, 14729062
- PLA2G1B (phospholipase A2 group IB): ExTRI2; PMID 8913267
- PPP1R12A (protein phosphatase 1 regulatory subunit 12A): ExTRI2; PMID 17408635
- PRKCB (protein kinase C beta): ExTRI2; PMID 26279576
- PRKCE (protein kinase C epsilon): ExTRI2; PMID 2288879
- PTPA (protein phosphatase 2 phosphatase activator): ExTRI2; PMID 10462539
- PVALB (parvalbumin): ExTRI2; PMID 25947161
- RARA (retinoic acid receptor alpha): ExTRI2 (0 up, 3 down); PMID 9365540, 8626453, 9181055
- RASA1 (RAS p21 protein activator 1): ExTRI2 (0 up, 2 down); PMID 8419471, 10969813, 7475271
- RASGRP1 (RAS guanyl releasing protein 1): ExTRI2; PMID 24213576
- RB1 (RB transcriptional corepressor 1): ExTRI2; PMID 8959339
- RECK (reversion inducing cysteine rich protein with kazal motifs): ExTRI2; PMID 20442303
- RHOA (ras homolog family member A): ExTRI2 (0 up, 3 down); PMID 11080532, 11795508, 17408635, 12429740
- RHOB (ras homolog family member B): ExTRI2; PMID 14647415
- ROCK2 (Rho associated coiled-coil containing protein kinase 2): ExTRI2 (0 up, 2 down); PMID 17408635
- SDC4 (syndecan 4): ExTRI2; PMID 16568090
- SERPINB2 (serpin family B member 2): ExTRI2 (1 up, 1 down); PMID 25489104
- SLC2A2 (solute carrier family 2 member 2): ExTRI2 (1 up, 2 down); PMID 1631055, 8779974
- SLC2A5 (solute carrier family 2 member 5): ExTRI2; PMID 8779974
- SLC5A1 (solute carrier family 5 member 1): ExTRI2; PMID 8779974
- SLC5A5 (solute carrier family 5 member 5): ExTRI2; PMID 12853977
- SLC5A8 (solute carrier family 5 member 8): ExTRI2; PMID 23918800
- SLN (sarcolipin): ExTRI2; PMID 12645548
- SMAD2 (SMAD family member 2): ExTRI2; PMID 24357720
- SMAD3 (SMAD family member 3): ExTRI2; PMID 20037158
- SRC (SRC proto-oncogene, non-receptor tyrosine kinase): ExTRI2; PMID 12695509
- ST6GAL1 (ST6 beta-galactoside alpha-2,6-sialyltransferase 1): ExTRI2 (2 up, 2 down); PMID 15355339
- STAT3 (signal transducer and activator of transcription 3): ExTRI2; PMID 18231638
- STK3 (serine/threonine kinase 3): ExTRI2; PMID 27238285
- TAT (tyrosine aminotransferase): ExTRI2 (1 up, 1 down); PMID 2564809
- TFPI2 (tissue factor pathway inhibitor 2): ExTRI2; PMID 10984610
- TG (thyroglobulin): ExTRI2; PMID 8845309
- TGFB1 (transforming growth factor beta 1): ExTRI2 (2 up, 1 down); PMID 1986255, 11180396, 20383197, 8700524, 8344985
- THBS1 (thrombospondin 1): ExTRI2 (2 up, 4 down); PMID 22356213, 10914744, 16568090, 16204059, 14511656
- THY1 (Thy-1 cell surface antigen): ExTRI2; PMID 2875953
- TIMP1 (TIMP metallopeptidase inhibitor 1): ExTRI2 (1 up, 1 down); PMID 1639268, 20220057, 7960227
- TIMP2 (TIMP metallopeptidase inhibitor 2): ExTRI2 (1 up, 1 down); PMID 1639268, 16568090, 17927918
- TMEM176B (transmembrane protein 176B): ExTRI2 (0 up, 2 down); PMID 20550525
- TNFSF10 (TNF superfamily member 10): ExTRI2 (2 up, 1 down); PMID 21697397
- TNFSF11 (TNF superfamily member 11): ExTRI2 (0 up, 3 down); PMID 16306046
- TOP1 (DNA topoisomerase I): ExTRI2; PMID 36170822
- VDR (vitamin D receptor): ExTRI2; PMID 10424403
- WNT5A (Wnt family member 5A): ExTRI2; PMID 9367869
- XRCC5 (X-ray repair cross complementing 5): ExTRI2 (2 up, 1 down); PMID 16061663, 30188106
- ZEB1 (zinc finger E-box binding homeobox 1): ExTRI2 (1 up, 1 down); PMID 29229608, 37192201, 25155634

Targets with no sign in the literature, given a positive sign by the database's default rules (36):
- CTSL (cathepsin L): ExTRI2; PMID 3438085
- RIT1 (Ras like without CAAX 1): ExTRI2; PMID 21189290
- EIF2AK1 (eukaryotic translation initiation factor 2 alpha kinase 1): ExTRI2; PMID 17218607
- UPP1 (uridine phosphorylase 1): ExTRI2; PMID 10519414
- MT2A (metallothionein 2A): ExTRI2; PMID 2683993
- PLCL1 (phospholipase C like 1 (inactive)): ExTRI2; PMID 16895916, 12900402
- CACNA1B (calcium voltage-gated channel subunit alpha1 B): ExTRI2; PMID 18815223
- RAB1B (RAB1B, member RAS oncogene family): ExTRI2; PMID 11593437
- CEBPA (CCAAT enhancer binding protein alpha): ExTRI2; PMID 15705884
- FLOT1 (flotillin 1): ExTRI2; PMID 26413934
- RAD51 (RAD51 recombinase): ExTRI2; PMID 30188106
- PLK1 (polo like kinase 1): ExTRI2; PMID 20023695
- RRM1 (ribonucleotide reductase catalytic subunit M1): ExTRI2; PMID 1748682
- ANXA4 (annexin A4): ExTRI2; PMID 36287323
- GATA4 (GATA binding protein 4): ExTRI2; PMID 26279576
- PLCG1 (phospholipase C gamma 1): ExTRI2; PMID 1323853
- HIF1A (hypoxia inducible factor 1 subunit alpha): ExTRI2; PMID 20655141
- BTG2 (BTG anti-proliferation factor 2): ExTRI2; PMID 22427690
- VCAM1 (vascular cell adhesion molecule 1): ExTRI2; PMID 11318876, 10528192
- VIM (vimentin): ExTRI2; PMID 27044755
- HPSE (heparanase): ExTRI2; PMID 2350761
- DRD4 (dopamine receptor D4): ExTRI2; PMID 1349574
- CTTN (cortactin): ExTRI2; PMID 24971065
- MECOM (MDS1 and EVI1 complex locus): ExTRI2; PMID 31434871
- RGS14 (regulator of G protein signaling 14): ExTRI2; PMID 19319189
- BRAF (B-Raf proto-oncogene, serine/threonine kinase): ExTRI2; PMID 26165597, 8687465
- TRAF3 (TNF receptor associated factor 3): ExTRI2; PMID 8332195, 11248252
- B4GALT1 (beta-1,4-galactosyltransferase 1): ExTRI2; PMID 8350868
- HBB (hemoglobin subunit beta): ExTRI2; PMID 6324580
- INS (insulin): ExTRI2; PMID 6324580
- KRT18 (keratin 18): ExTRI2; PMID 21573564
- NSUN5 (NOP2/Sun RNA methyltransferase 5): ExTRI2; PMID 17884633
- RRAS (RAS related): ExTRI2; PMID 3098437
- CCNL2 (cyclin L2): ExTRI2; PMID 10661494
- AMD1 (adenosylmethionine decarboxylase 1): ExTRI2; PMID 11787064, 11235918
- KDR (kinase insert domain receptor): ExTRI2; PMID 19065666

Regulator: HRAS (HRas proto-oncogene, GTPase)
